PPARG ligand treatments increase expression of mitochondria-associated metabolic pathways in adipose tissue
Multi-tissue, selective PPARγ modulation of insulin sensitivity and metabolic pathways in obese rats. Gene Hsiao, et al. Am J Physiol Endocrinol Metab. 2011 Jan;300(1):E164-E174. PMC3023199, F3

PPARγ ligand treatments increase expression of mitochondria-associated metabolic pathways in adipose tissue. Selected genes upregulated in ligand-treated adipose tissue are shown for the oxidative phosphorylation (A) and TCA cycle and BCAA degradation metabolic pathways (B). Red ovals, genes upregulated in PPARγ ligand-treated vs. FC groups. Unfilled ovals, no gene expression difference comparing ligand-treated and FC groups. Yellow-outlined ovals, genes exhibiting ligand-selective expression patterns (ANOVA, P < 0.05). Figures adapted from KEGG. C: examples of BCAA degradation pathway genes exhibiting ligand-selective expression that perfectly correlates with ligand treatment potency (Spearman, ρ = 1). Data are averages normalized to LC group ± SE. ANOVA P < 0.05 for each. *αbonf < 0.05 vs. FC group.

Candidate Homo sapiens genes, from OCR of the figure and alias matching: EHHADH, BCAT2, PCCA, ALDH2, TRO
